Sult2a1: innate immunity interactions
Curated in InnateDB. Organism: Mus musculus.

Vdr physically associates with Sult2a1 (physical association; Sult2a1 DNA). chromatin immunoprecipitation assay, liver, PMID 16357103